diacetylmonoxime
Bovinae, Comparative Toxicogenomics Database, MeSH C004717

Interactions in context:
- [diacetylmonoxime co-treated with Atropine] inhibits the reaction [Dichlorvos results in decreased activity of ACHE protein] (PMID 1609489)
- diacetylmonoxime inhibits the reaction [Dichlorvos results in decreased activity of ACHE protein] (PMID 1609489)
